MNXR143894: reaction in the MetaNetX namespace

Reaction: UDP + 3,7,3',4'-tetramethylquercetin 2'-O-beta-D-glucoside + H(+) = 2'-hydroxy 3,7,3',4'-tetramethylquercetin + UDP-alpha-D-glucose
Mass and charge balanced.
Compounds:
- UDP (MNXM1102128; chebi:58223), C9H11N2O12P2, charge -3, SMILES O=C1C=CN([C@@H]2O[C@H](COP(=O)([O-])OP(=O)([O-])[O-])[C@@H](O)[C@H]2O)C(=O)N1
- 3,7,3',4'-tetramethylquercetin 2'-O-beta-D-glucoside (MNXM114449; metacycM:CPD-14859), C25H28O13, charge 0, SMILES COC1=CC(O)=C2C(=O)C(OC)=C(C3=CC=C(OC)C(OC)=C3O[C@@H]3O[C@H](CO)[C@@H](O)[C@H](O)[C@H]3O)OC2=C1
- H(+) (MNXM1; mnx:PROTON), H, charge 1, SMILES [H+]
- 2'-hydroxy 3,7,3',4'-tetramethylquercetin (MNXM114438; metacycM:CPD-14854), C19H18O8, charge 0, SMILES COC1=CC(O)=C2C(=O)C(OC)=C(C3=CC=C(OC)C(OC)=C3O)OC2=C1
- UDP-alpha-D-glucose (MNXM1364019; chebi:58885), C15H22N2O17P2, charge -2, SMILES O=C1C=CN([C@@H]2O[C@H](COP(=O)([O-])OP(=O)([O-])O[C@H]3O[C@H](CO)[C@@H](O)[C@H](O)[C@H]3O)[C@@H](O)[C@H]2O)C(=O)N1
EC numbers: 2.4.1

The same reaction in each source database:
- MetaCyc RXN-13876: UDP-alpha-D-glucose + 2'-hydroxy 3,7,3',4'-tetramethylquercetin => 3,7,3',4'-tetramethylquercetin 2'-O-beta-D-glucoside + UDP + H+
- ModelSEED rxn46180: UDP-glucose + 2'-hydroxy 3,7,3',4'-tetramethylquercetin = UDP + 3,7,3',4'-tetramethylquercetin 2'-O-beta-D-glucoside
